Relations of Homo sapiens CT45A10 in Comparative Toxicogenomics Database, through Pathway Commons

CT45A10 is affected by all-trans-retinoic acid [PMID 33167477].